MNXR146987: S-adenosyl-L-methionine:tRNA adenine N6-methyltransferase

Reaction: S-adenosyl-L-homocysteine + tRNA containing N6-methyladenine = S-adenosyl-L-methionine + tRNA adenine
Not balanced or not checked.
Compounds:
- S-adenosyl-L-homocysteine (MNXM1102167; chebi:57856), C14H20N6O5S, charge 0, SMILES NC1=NC=NC2=C1N=CN2[C@@H]1O[C@H](CSCC[C@H]([NH3+])C(=O)[O-])[C@@H](O)[C@H]1O
- tRNA containing N6-methyladenine (MNXM22243; keggC:C04159), C21H32N5O19P3*2, charge 0, SMILES [*][C@@H]1O[C@H](COP(=O)(O)O[C@H]2[C@@H](O)[C@H](N3C=NC4=C(NC)N=CN=C43)O[C@@H]2COP(=O)(O)O[C@H]2[C@@H](O)[C@H]([*])O[C@@H]2COP(=O)(O)O)[C@@H](O)[C@H]1O
- S-adenosyl-L-methionine (MNXM1363767; chebi:59789), C15H23N6O5S, charge 1, SMILES C[S+](CC[C@H]([NH3+])C(=O)[O-])C[C@H]1O[C@@H](N2C=NC3=C2N=CN=C3N)[C@H](O)[C@@H]1O
- tRNA adenine (MNXM740274; seedM:cpd17469)
EC numbers: 2.1.1.55 (tRNA (adenine-N(6)-)-methyltransferase)

The same reaction in each source database:
- ModelSEED rxn14338 (S-adenosyl-L-methionine:tRNA adenine N6-methyltransferase; R00599; S-adenosyl-L-methionine:tRNA (adenine-N6-)-methyltransferase): S-Adenosyl-L-methionine + tRNA adenine = S-Adenosyl-homocysteine + H+ + tRNA containing N6-methyladenine
